glutathione degradation (DUG pathway) (MetaCyc pathway; reactions matched in BKMS-react)

1. glutathione + H2O = L-cysteinylglycine + L-glutamate
   enzyme: gamma-glutamyltransferase (EC 2.3.2.2) [Homo sapiens GGT1, GGT3P, GGT5, GGT6, GGT7; Mus musculus Ggt1, Ggt5, Ggt6, Ggt7; Saccharomyces cerevisiae S288C ECM38; Escherichia coli K-12 ggt; Arabidopsis thaliana GGT1, GGT2, GGT3; Bacillus subtilis subsp. subtilis str. 168 ggt, ywrD]; glutathione gamma-glutamate hydrolase (EC 3.4.19.13) [Homo sapiens GGT1, GGT3P, GGT5, GGT6, GGT7; Mus musculus Ggt1, Ggt5, Ggt6, Ggt7; Saccharomyces cerevisiae S288C ECM38; Escherichia coli K-12 ggt; Arabidopsis thaliana GGT1, GGT2, GGT3; Bacillus subtilis subsp. subtilis str. 168 ggt, ywrD]; glutaryl-7-aminocephalosporanic-acid acylase (EC 3.5.1.93)
   note: natural substrates
   ids: KEGG R00494; MetaCyc RXN-12618; SABIO-RK 926; BRENDA BR49838
2. cysteinylglycine + H2O = cysteine + glycine
   enzyme: leucyl aminopeptidase (EC 3.4.11.1) [Homo sapiens LAP3; Mus musculus Lap3; Escherichia coli K-12 pepA; Arabidopsis thaliana LAP1, LAP2, LAP3; Bacillus subtilis subsp. subtilis str. 168 pepA]; bacterial leucyl aminopeptidase (EC 3.4.11.10) [Escherichia coli K-12 pepA; Bacillus subtilis subsp. subtilis str. 168 pepA, ywaD]; membrane alanyl aminopeptidase (EC 3.4.11.2) [Homo sapiens ANPEP; Mus musculus Anpep; Escherichia coli K-12 pepN; Arabidopsis thaliana APM1]; PepB aminopeptidase (EC 3.4.11.23) [Escherichia coli K-12 pepB]; aminopeptidase B (EC 3.4.11.6) [Homo sapiens RNPEP; Mus musculus Rnpep; Bacillus subtilis subsp. subtilis str. 168 ywaD];  (EC 3.4.13); cytosol nonspecific dipeptidase (EC 3.4.13.18) [Homo sapiens CNDP2; Mus musculus Cndp2; Escherichia coli K-12 pepD]; cysteinylglycine-S-conjugate dipeptidase (EC 3.4.13.23) [Homo sapiens LAP3; Mus musculus Lap3]
   note: Cys-Gly dipeptidase; natural substrates
   ids: KEGG R00899; MetaCyc RXN-6622; SABIO-RK 1221; BRENDA BS364761
Gene names in square brackets are Swiss-Prot proteins with that EC number.